Pathway: tricarboxylic acid cycle
Organism: Prochlorococcus marinus (strain MIT 9303)

Class: Carbohydrate metabolism

Sub-pathway: oxaloacetate from (S)-malate (quinone route)
Step 1 of 1: Probable malate:quinone oxidoreductase, gene mqo (P9303_20971), UniProt A2CBH2, EC 1.1.5.4
  (S)-malate + a quinone = a quinol + oxaloacetate [RHEA:46012]
  Cofactors: FAD
  Evidence for the pathway: by sequence model
